CREB3L3 (cAMP responsive element binding protein 3 like 3)
Homo sapiens, OmniPath curated transcription factor targets

Targets, with the resources that list them (3):
- CYP11B2 (cytochrome P450 family 11 subfamily B member 2): ARACNe-GTEx, DoRothEA, KEGG, KEGG-MEDICUS
- EGR1 (early growth response 1): KEGG-MEDICUS
- POU1F1 (POU class 1 homeobox 1): KEGG-MEDICUS
